Col19a1
Organism: Mus musculus
Protein name: Collagen alpha-1(XIX) chain

Receptors in cell-cell communication lists:
Itga1+Itgb1: listed by LIANA mouse consensus
Itga10+Itgb1: listed by LIANA mouse consensus
Itga11+Itgb1: listed by LIANA mouse consensus
Itga2+Itgb1: listed by LIANA mouse consensus